degSU
Bacillus subtilis 168, DBTBS 4.1

Genes; Synonyms; Direction; Genome position; function, COG ID and conserved groups, where given
degS; sacU; -; 3645379..3646536; COG4585T
degU; iep; -; 3644607..3645296; COG2197TK
Operon evidence: lacZ fusions; Northern blotting (0.7-0.8 kb degU transcript originating from the degU-specific promoters)
Reference: Msadek T, et al. (1990), Soldo B, et al. (1996), Yasumura A, et al. (2008), Genbank U56901
Comments:
Binding factor
Regulation; Location; Absolute position; Binding seq.(cis-element); Experimental evidence
SigA; Promoter; -52:+15; 3646643..3646709; ATTCGTACAGTCTTTAGAATTTTTGTGCGTATTTTGGTATCATAAAGAGTAGATAGTATATAAAAAT
Msadek T, et al. (1990): PE
SigA; Promoter; -44:+7; 3645392..3645442; GACAATAGATTCGAAAATAGGTCTTGGGACATTTATTATGATTAAGGTTCC
Yasumura A, et al. (2008): PE
SigA; Promoter; -45:+5; 3645307..3645356; AAAAGGCATATTGACCGAATGCTAGAGTATATAGAACAATAATACAAGGA
Yasumura A, et al. (2008): PE
TnrA; Negative; -57..-41; 3645439..3645455; TGGAAGGAACGATGACA
Yasumura A, et al. (2008): RG NB DP DB SDM
DegU; Positive; -72:+7; 3645305..3645385; TCTTTGACTATGATTTGTAAAATAGAGCCAAAAGGCATATTGACCGAATGCTAGAGTATATAGAACAATAATACAAGGAGG
Yasumura A, et al. (2008): RG NB DP DB OV Ogura M, (2010): FT GS SDM Kobayashi K, et al. (2010): AR HB DB GS
DegU; Positive; -106:-75; 3645386..3645417; GGGACATTTATTATGATTAAGGTTCCGTTATC
Ogura M, et al (2010): FT GS SDM Kobayashi K, et al. (2010): AR HB DB GS
Terminator sequence; Absolute position; Position from stop codon; Free energy [kcal/mol]
Downstream of
TAGGAGACTTGCCTTTTACTAGGCAGGTCTTTTTTTAGGCTGCC >>>>>>>>> <<<<<<<<<
degU
